balanol
Type: natural product

Targets:
1. beta adrenergic receptor kinase 1 [GRK2] (inhibitor, inhibition; pIC50 7.4; human; PMID 20128603)
2. beta adrenergic receptor kinase 2 [GRK3] (inhibitor, inhibition; pIC50 7.3; human; PMID 20128603)
3. G protein-coupled receptor kinase 1 [GRK1] (inhibitor, inhibition; pIC50 6.5; human; PMID 20128603)
4. G protein-coupled receptor kinase 4 [GRK4] (inhibitor, inhibition; pIC50 6.6; human; PMID 20128603)
5. G protein-coupled receptor kinase 6 [GRK6] (inhibitor, inhibition; pIC50 6.3; human; PMID 20128603)
6. G protein-coupled receptor kinase 7 [GRK7] (inhibitor, inhibition; pIC50 6.7; human; PMID 20128603)
7. protein kinase A [Prkar1a|Prkar1b|Prkar2a|Prkar2b|Prkaca|Prkacb] (inhibitor, inhibition; pIC50 10.4; rat; PMID 8978850)
8. protein kinase C alpha [PRKCA] (inhibitor, inhibition; pIC50 7.5; human; PMID 8978850)
9. protein kinase C beta [PRKCB] (inhibitor, inhibition; pIC50 8.0; human; PMID 8978850)
10. protein kinase C delta [PRKCD] (inhibitor, inhibition; pIC50 7.8; human; PMID 8978850)
11. protein kinase C epsilon [PRKCE] (inhibitor, inhibition; pIC50 7.7; human; PMID 8978850)
12. protein kinase C eta [PRKCH] (inhibitor, inhibition; pIC50 8.5; human; PMID 8978850)
13. protein kinase C gamma [PRKCG] (inhibitor, inhibition; pIC50 8.0; human; PMID 8978850)
14. protein kinase C zeta [PRKCZ] (inhibitor, inhibition; pIC50 5.2; human; PMID 8978850)